Ortholog: alpha-guaiene 2-oxidase
KEGG ortholog K23806
Symbol: CYP71BE5

Functional classification
KEGG Orthology (KO) > Brite Hierarchies > Protein families: metabolism > Cytochrome P450
Cytochrome P450 > Cytochrome P450, plant type > CYP71 family

References
Takase H et al. Cytochrome P450 CYP71BE5 in grapevine (Vitis vinifera) catalyzes the formation of the spicy aroma compound (-)-rotundone. J Exp Bot 67:787-98 (2016) PMID:26590863
